# Opium (USP)
KEGG drug D03444
Also called: Opium, powdered (JP18); Diluted opium powder (JP18)

[Properties]
- Source: Papaver somniferum
- Component: Morphine, Codeine, Papaverine, Noscapine

[Efficacy]
- Analgesic, Antiperistaltic, Antispasmodic, Narcotic, Sedative

[Class]
- Analgesic
- DG01984  Opioid analgesics

[Classification]
- Anatomical Therapeutic Chemical (ATC) classification > A ALIMENTARY TRACT AND METABOLISM > A07 ANTIDIARRHEALS, INTESTINAL ANTIINFLAMMATORY/ANTIINFECTIVE AGENTS > A07D ANTIPROPULSIVES > A07DA Antipropulsives > A07DA02 Opium
- Anatomical Therapeutic Chemical (ATC) classification > N NERVOUS SYSTEM > N02 ANALGESICS > N02A OPIOIDS > N02AA Natural opium alkaloids > N02AA02 Opium
- Therapeutic category of drugs in Japan > 8  Narcotics > 81  Alkaloidal narcotics > 811  Opium alkaloids > 8112  Opiates
- Crude drugs > Dicot plants: others > Papaveraceae (poppy family)
- Drug groups > Analgesic > DG01984  Opioid analgesics > DG00091  Opium
- Drugs listed in the Japanese Pharmacopoeia > Crude drugs
- Narcotics and psychotropics in Japan [br08308.html] > Opium and Cannabis

[Comment]
- Papaveraceae (poppy family) opium extract, Opium alkaloid
- Major component: Morphine
- Therapeutic category: 8112
- ATC code: A07DA02 N02AA02
- Chemical structure group: DG00091
- Product (DG00091): D03444<JP> D06499<JP>
- Product (mixture): D03869<JP>

[Cross-references]
- CAS: 8008-60-4
- PubChem: 17397584
- NIKKAJI: J2.178.389G
